Possible Homo sapiens genes, matched automatically to the figure's text: CDC42, FYN, GRB2, SRC, STAT3, APC, CTNNB1, MYC, FOS, JUN, BAX, BAD, MDM2, FADD, SMO

Caption: Schematic illustration of relevant intracellular signal transduction pathways of local anesthetic-induced toxicity. Signaling pathways and mediators that are conveying a toxicity-increasing effect are marked in red color, while those that are involved in protective mechanisms are highlighted green. Blue colored elements were proven not to be affected, while the role of non-highlighted (black) elements remains unclear or not investigated. Local anesthetic neurotoxicity can affect multiple signaling pathways and ultimately leads to the activations of mitochondrial signaling pathway of apoptosis, which is also referred to as the intrinsic pathway of apoptosis. This pathway involves mitochondrial injury and dysfunction, loss of mitochondrial membrane potential (ΔΨm), and the oligomerization of Bax protein in the outer mitochondrial membrane, which leads to the release of apoptosis-inducing mediators like cytochrome c. This leads to the formation of the apoptosome, which comprises caspase-9 and other factors. The apoptosome, in turn, activates the effector caspases 3 and 7 and therefore converges into a signaling cascade, which ultimately leads to specific nuclear DNA-fragmentation. Abbreviations: adenomatous polyposis coli tumor-suppressor gene (APC); alternate reading frame tumor suppressor protein (ARF); CCAAT-enhancer-binding protein homologous protein (CHOP); endoplasmatic reticulum (ER); extracellular-signal-regulated kinase (ERK); Fas-associated protein with Death Domain (FADD); focal adhesion kinase (FAK); mitogen-activated protein kinase (MAPK); reactive oxygen species (ROS); Smoothened protein (Smo) T-cell factor (TCF). This figure was prepared based on a previous figure by Hanahan and Weinberg [] and a previously modified version (http://en.wikipedia.org/wiki/File:Signal_transduction_v1.png).
Paper: Local Anesthetic-Induced Neurotoxicity. Mark Verlinde, et al. Int J Mol Sci. 2016 Mar;17(3):339. PMC4813201, F1
Pathway figure: Relevant intracellular signal transduction pathways of local anesthetic-induced toxicity
